Organism: Homo sapiens
Source: HGNC, mainclass

Members (9):
1. SLC17A1, SLC17A2, SLC17A3, SLC17A4, SLC17A5, SLC17A6, SLC17A7, SLC17A8, SLC17A9

Category: Solute carrier family 17